Possible Homo sapiens genes, matched automatically to the figure's text: MAPK14, MAPK11, MAPK13, MAPK12

Caption: A schematic showing the proposed mechanism of dichloroacetate- and atorvastatin-related phenotype regulation. DCA inconsiderably increased apoptosis and oxidative stress and decreased proliferation and ΔΨm (MMP) in a p38 activation-dependent manner. By contrast, ATO markedly upregulated the p38 signal pathway and oxidative stress, resulting in profound apoptosis. Slightly reduced proliferation and MMP when DCA and ATO combination treatment could achieve more therapeutic targets and only cause moderate ROS damage.
Paper: Combination of Dichloroacetate and Atorvastatin Regulates Excessive Proliferation and Oxidative Stress in Pulmonary Arterial Hypertension Development via p38 Signaling. Tangzhiming Li, et al. Oxid Med Cell Longev. 2020;2020:6973636. PMC7306075, Figure 8
Pathway figure: Schematic showing the proposed mechanism of dichloroacetate- and atorvastatin-related phenotype regulation
